Protein: PLK2 (polo like kinase 2)
Species: Homo sapiens
Database: PhosphoSitePlus regulatory sites
Protein type: EC 2.7.11.21; KINASE; Kinase, protein; Protein kinase, Other; Protein kinase, Ser/Thr (non-receptor); Tumor suppressor
UniProt: Q9NYY3

Modified sites with a known effect (1):
- S358 phosphorylation: VPDFHLSsPAKNFFK | function: protein stabilization; phosphorylation; enzymatic activity, induced | process: carcinogenesis, induced; cell motility, induced; cell growth, induced | note: induces SNCA phosphorylation | PMID 37387444
